Type: synthetic organic, approved drug

Targets:
ASIC3 [ASIC3] (channel blocker, non-selective; pIC50 4.0; human; sustained component; PMID 11588175)
COX-1 [PTGS1] (inhibitor, inhibition; pIC50 7.9; human; PMID 16252917)
COX-2 [PTGS2] (inhibitor, inhibition; pIC50 7.7; human; PMID 17341061)
Peroxisome proliferator-activated receptor-γ (agonist, partial agonist; unknown; PMID 14646253)
Peroxisome proliferator-activated receptor-γ [PPARG] (antagonist, selective; pKi 6.2; human; PMID 11752200)
Proton-coupled Amino acid Transporter 1 [SLC36A1] (inhibitor, inhibition; pIC50 3.6; human; PMID 39861697)
TRPM3 [TRPM3] (channel blocker; pIC50 5.2; human; PMID 27433342)

Ligand: diclofenac